TPST1: pathway-derived functional interactions
Reactome functional interaction network. Organism: Homo sapiens.

TPST1 acts on [catalysis] F8, PODXL2.